Heparitin Sulfate
Rattus norvegicus, Comparative Toxicogenomics Database, MeSH D006497

Interactions in context:
- HPSE protein results in decreased abundance of Heparitin Sulfate (PMID 16899518)
